Curated chemical-gene interactions, Comparative Toxicogenomics Database
Organism: organism not stated

The compound binds to protein:
- AR (PMID 25349334)

Compound: di-n-octyl phthalate (MeSH C010715)
